S-adenosyl-L-methionine biosynthesis in Alkalilimnicola ehrlichii (strain ATCC BAA-1101 / DSM 17681 / MLHE-1)

Class: Amino-acid biosynthesis

Sub-pathway: S-adenosyl-L-methionine from L-methionine
Step 1 of 1: S-adenosylmethionine synthase, gene metK (Mlg_2262), UniProt Q0A6D3, EC 2.5.1.6
  L-methionine + ATP + H2O = S-adenosyl-L-methionine + phosphate + diphosphate [RHEA:21080]
  Cofactors: Mg(2+), K(+)
  Location: Cytoplasm
  Function: Catalyzes the formation of S-adenosylmethionine (AdoMet) from methionine and ATP. The overall synthetic reaction is composed of two sequential steps, AdoMet formation and the subsequent tripolyphosphate hydrolysis which occurs prior to release of AdoMet from the enzyme.
  Evidence for the pathway: by sequence model
